mRNA interferase ChpB
KEGG ortholog K18841
Symbol: chpB, chpBK
EC: 3.1.-.-

Functional classification
- KEGG Orthology (KO) > Brite Hierarchies > Protein families: signaling and cellular processes > Prokaryotic defense system
- Prokaryotic defense system > Toxin-antitoxin system (TA system) > Type II TA system > ChpB-ChpS

Genes in model organisms
- Escherichia coli K-12 MG1655: chpB

Cross-references
- COG: COG2337

References
- Brown JM and Shaw KJ. A novel family of Escherichia coli toxin-antitoxin gene pairs. J Bacteriol 185:6600-8 (2003) doi:10.1128/JB.185.22.6600-6608.2003
